Enzyme: homospermidine oxidase
EC 1.4.3.27
Class: Oxidoreductases > Acting on the CH-NH2 group of donors > With oxygen as acceptor
Systematic name: homospermidine:oxygen oxidase (deaminating, cyclizing)
Also called: HSO

Reaction
- sym-homospermidine + 2 O2 + H2O = 1-formylpyrrolizidine + 2 H2O2 + 2 NH3 (overall reaction)
- (1a) sym-homospermidine + O2 = N-(4-aminobutylpyrrolinium) ion + H2O2 + NH3
- (1b) N-(4-aminobutylpyrrolinium) ion + O2 + H2O = N-(4-oxobutylpyrrolinium) ion + NH3 + H2O2
- (1c) N-(4-oxobutylpyrrolinium) ion = 1-formylpyrrolizidine (spontaneous)

Reactions in KEGG
- sym-Homospermidine + 2 Oxygen + H2O <=> 1-Formylpyrrolizidine + 2 Hydrogen peroxide + 2 Ammonia (R13141)
- sym-Homospermidine + Oxygen + H+ <=> N-(4-Aminobutylpyrrolinium) ion + Hydrogen peroxide + Ammonia (R13138)
- N-(4-Aminobutylpyrrolinium) ion + Oxygen + H2O <=> N-(4-Oxobutylpyrrolinium) ion + Ammonia + Hydrogen peroxide (R13139)
- N-(4-Oxobutylpyrrolinium) ion <=> 1-Formylpyrrolizidine + H+ (R13140)

Substrates
- sym-homospermidine; O2; H2O; N-(4-aminobutylpyrrolinium) ion; N-(4-oxobutylpyrrolinium) ion

Products
- 1-formylpyrrolizidine; H2O2; NH3; N-(4-aminobutylpyrrolinium) ion; N-(4-oxobutylpyrrolinium) ion

Comment
- The copper-containing enzyme has been isolated from the plant Heliotropium indicum. It is involved in the biosynthesis of the pyrrolizidine alkaloid (-)-trachelanthamidine which acts as a secondary metabolite for the defense against herbivores. The oxidation of sym-homospermidine proceeds in three steps and results in a cyclization.

Orthologs
- homospermidine oxidase (HSO, K26346)

History
- EC 1.4.3.27 created 2022

References
- Zakaria MM et al. Insights into polyamine metabolism: homospermidine is double-oxidized in two discrete steps by a single copper-containing amine oxidase in pyrrolizidine alkaloid biosynthesis. Plant Cell 34:2364-2382 (2022) PMID:35212762
